6-(2-amino-2-carboxylatoethyl)-1,2,3,4-tetrahydroquinoline-2,4-dicarboxylate (cpd23265) in ModelSEED biochemistry

formula C14H14N2O6, charge -2, mass 308.0; SMILES [NH3+]C(Cc1ccc2c(c1)C(C(=O)[O-])CC(C(=O)[O-])N2)C(=O)[O-]; InChIKey QBBGWMASRQJPHL-UHFFFAOYSA-L

MetaCyc CPD-12137

Formed in:
- 2-amino-4-[3-(2-amino-2-carboxylatoethyl)-6-oxocyclohexa-1,4-dien-1-yl]pentanedioate => H2O + H+ + 6-(2-amino-2-carboxylatoethyl)-1,2,3,4-tetrahydroquinoline-2,4-dicarboxylate (rxn21464)
Consumed in:
- O2 + 6-(2-amino-2-carboxylatoethyl)-1,2,3,4-tetrahydroquinoline-2,4-dicarboxylate => 3a-(2-amino-2-carboxyethyl)-4,5-dioxo-4,5,6,7,8,9-hexahydroquinoline-7,9-dicarboxylate (rxn21465)